galactosylgalactosylxylosylprotein 3-beta-glucuronosyltransferase
Rhea reaction RHEA:56508

Enzyme classification: EC 2.4.1.135, galactosylgalactosylxylosylprotein 3-beta-glucuronosyltransferase
Equation: 3-O-(beta-D-galactosyl-(1->3)-beta-D-galactosyl-(1->4)-beta-D-2-O-phosphoxylosyl)-L-seryl-[protein] + UDP-alpha-D-glucuronate = 3-O-[beta-D-GlcA-(1->3)-beta-D-Gal-(1->3)-beta-D-Gal-(1->4)-beta-D-2-O-P-Xyl]-L-seryl-[protein] + UDP + H(+)
Left side:
- 3-O-(beta-D-galactosyl-(1->3)-beta-D-galactosyl-(1->4)-beta-D-2-O-phosphoxylosyl)-L-seryl-[protein]: GENERIC:14558; reactive part O(3)-(beta-D-galactosyl-(1->3)-beta-D-galactosyl-(1->4)-beta-D-2-O-phospho-xylosyl)-L-serine residue (CHEBI:140494)
- UDP-alpha-D-glucuronate [UDP-α-D-glucuronate(3−)]: CHEBI:58052; formula C15H19N2O18P2, charge -3; SMILES O=C([O-])[C@H]1O[C@H](OP(=O)([O-])OP(=O)([O-])OC[C@H]2O[C@@H](n3ccc(=O)[nH]c3=O)[C@H](O)[C@@H]2O)[C@H](O)[C@@H](O)[C@@H]1O
Right side:
- 3-O-[beta-D-GlcA-(1->3)-beta-D-Gal-(1->3)-beta-D-Gal-(1->4)-beta-D-2-O-P-Xyl]-L-seryl-[protein]: GENERIC:14559; reactive part O(3)-(beta-D-glucuronosyl-(1->3)-beta-D-galactosyl-(1->3)-beta-D-galactosyl-(1->4)-beta-D-2-O-phospho-xylosyl)-L-serine residue (CHEBI:140495)
- UDP [UDP(3−)]: CHEBI:58223; formula C9H11N2O12P2, charge -3; SMILES O=c1ccn([C@@H]2O[C@H](COP(=O)([O-])OP(=O)([O-])[O-])[C@@H](O)[C@H]2O)c(=O)[nH]1
- H(+) [hydron]: CHEBI:15378; formula H, charge 1; SMILES [H+]
Reaction SMILES (left to right): *N[C@@H](CO[C@@H]1OC[C@@H](O[C@@H]2O[C@H](CO)[C@H](O)[C@H](O[C@@H]3O[C@H](CO)[C@H](O)[C@H](O)[C@H]3O)[C@H]2O)[C@H](O)[C@H]1OP(=O)([O-])[O-])C(*)=O.O=C1C=CN([C@@H]2O[C@H](COP(=O)([O-])OP(=O)([O-])O[C@H]3O[C@H](C(=O)[O-])[C@@H](O)[C@H](O)[C@H]3O)[C@@H](O)[C@H]2O)C(=O)N1>>*N[C@@H](CO[C@@H]1OC[C@@H](O[C@@H]2O[C@H](CO)[C@H](O)[C@H](O[C@@H]3O[C@H](CO)[C@H](O)[C@H](O[C@@H]4O[C@H](C(=O)[O-])[C@@H](O)[C@H](O)[C@H]4O)[C@H]3O)[C@H]2O)[C@H](O)[C@H]1OP(=O)([O-])[O-])C(*)=O.O=C1C=CN([C@@H]2O[C@H](COP(=O)([O-])OP(=O)([O-])[O-])[C@@H](O)[C@H]2O)C(=O)N1.[H+]
Status: approved, chemically balanced.
Gene Ontology function: GO:0015020 glucuronosyltransferase activity
Specific form of: alcohol glucuronate acceptor + UDP-alpha-D-glucuronate = a beta-D-glucuronoside + UDP + H(+) (RHEA:63692)

Literature: PMID:18400750
